MIR194-2 (microRNA 194-2)
Signalling relations curated in SPIKE. Organism: Homo sapiens.

- Upstream: TP53 activates (+) MIR194-2 by transcription regulation [Suzuki 2011, PMID 20876186] [Pichiorri 2010, PMID 20951946]
- Upstream: HNF1A activates (+) MIR194-2 by transcription regulation [Hino 2008, PMID 18492795]